Benzo(a)pyrene (part 4 of 4)
Rattus norvegicus, Comparative Toxicogenomics Database, MeSH D001564

- Benzo(a)pyrene results in decreased glutathione peroxidase activity, in Lung (PMID 35437857)
- Benzo(a)pyrene results in decreased glutathione peroxidase activity, in Hippocampus (PMID 16858674)
- Benzo(a)pyrene results in decreased glutathione peroxidase activity, in Corpus Striatum (PMID 16858674)
- Benzo(a)pyrene results in decreased glutathione transferase activity, in Lung (PMID 27206700)
- Benzo(a)pyrene results in decreased glutathione transferase activity, in Lung, Microsomes (PMID 35437857)
- naringenin inhibits the reaction [Benzo(a)pyrene results in decreased glutathione transferase activity], in Lung (PMID 27206700)
- Benzo(a)pyrene results in decreased GPI anchor biosynthetic process, in Reticulocytes (PMID 27931811)
- Benzo(a)pyrene affects gravitaxis (PMID 39967322)
- Benzo(a)pyrene affects heterocycle metabolic process, in Lung (PMID 36736873)
- [Benzo(a)pyrene affects heterocycle metabolic process] which results in increased abundance of 3-aminopiperidine-2-one, in Lung (PMID 36736873)
- Benzo(a)pyrene affects hexitol metabolic process, in Lung (PMID 36736873)
- [Benzo(a)pyrene affects hexitol metabolic process] which results in decreased abundance of Ribitol, in Lung (PMID 36736873)
- Benzo(a)pyrene affects hydrocarbon metabolic process, in Lung (PMID 36736873)
- [Benzo(a)pyrene affects hydrocarbon metabolic process] which results in decreased abundance of 3-hydroxybenzoic acid, in Lung (PMID 36736873)
- Benzo(a)pyrene affects indole metabolic process, in Lung (PMID 36736873)
- [Benzo(a)pyrene affects indole metabolic process] which results in decreased abundance of Hydroxyindoleacetic Acid, in Lung (PMID 36736873)
- [Benzo(a)pyrene affects indole metabolic process] which results in increased abundance of tryptamine, in Lung (PMID 36736873)
- Benzo(a)pyrene results in increased lactate dehydrogenase activity, in Lung (PMID 27206700)
- naringenin inhibits the reaction [Benzo(a)pyrene results in increased lactate dehydrogenase activity], in Lung (PMID 27206700)
- Benzo(a)pyrene results in decreased learning (PMID 26420751, 32255272, 32619457)
- Resveratrol inhibits the reaction [Benzo(a)pyrene results in decreased learning] (PMID 32619457)
- Benzo(a)pyrene results in decreased learning or memory, in Hippocampus (PMID 30085273)
- Benzo(a)pyrene promotes the reaction [Dibutyl Phthalate results in increased leukocyte migration involved in inflammatory response], in Liver (PMID 35378083)
- Benzo(a)pyrene results in increased leukocyte migration involved in inflammatory response, in Liver (PMID 35378083)
- Benzo(a)pyrene results in increased leukocyte migration involved in inflammatory response, in Lung (PMID 34027802)
- Catechin analog inhibits the reaction [Benzo(a)pyrene results in increased leukocyte migration involved in inflammatory response], in Lung (PMID 34027802)
- Dibutyl Phthalate promotes the reaction [Benzo(a)pyrene results in increased leukocyte migration involved in inflammatory response], in Liver (PMID 35378083)
- Benzo(a)pyrene results in decreased leukocyte proliferation, in Blood, Leukocytes (PMID 38278498)
- [Benzo(a)pyrene affects spermatogenesis] which results in decreased Leydig cell proliferation, in Testis, Leydig Cells (PMID 38278498)
- Benzo(a)pyrene results in increased lipid biosynthetic process, in Hepatocytes, Cells, Cultured (PMID 26303333)
- acetyl-11-ketoboswellic acid inhibits the reaction [[Benzo(a)pyrene affects lipid catabolic process] which results in increased abundance of Malondialdehyde], in Lung (PMID 35437857)
- Benzo(a)pyrene affects lipid catabolic process, in Lung (PMID 35437857)
- [Benzo(a)pyrene affects lipid catabolic process] which results in increased abundance of Malondialdehyde, in Lung (PMID 35437857)
- Benzo(a)pyrene results in increased lipid catabolic process, in Corpus Striatum (PMID 16858674)
- Benzo(a)pyrene results in increased lipid catabolic process, in Hippocampus (PMID 16858674)
- Benzo(a)pyrene affects lipid oxidation, in Testis (PMID 38278498)
- [Benzo(a)pyrene affects lipid oxidation] which results in decreased abundance of Malondialdehyde, in Testis (PMID 38278498)
- Benzo(a)pyrene results in increased lipid oxidation, in Hippocampus (PMID 25242404)
- Benzo(a)pyrene results in increased lipid oxidation, in Testis (PMID 31568845)
- [Benzo(a)pyrene results in increased lipid oxidation] which results in increased abundance of Malondialdehyde, in Hippocampus (PMID 25242404)
- [Benzo(a)pyrene results in increased lipid oxidation] which results in increased abundance of Malondialdehyde, in Testis (PMID 31568845)
- [Benzo(a)pyrene results in increased lipid oxidation] which results in increased abundance of Thiobarbituric Acid Reactive Substances, in Testis (PMID 31568845)
- Butylated Hydroxyanisole inhibits the reaction [Benzo(a)pyrene results in increased lipid oxidation], in Hippocampus (PMID 25242404)
- Butylated Hydroxyanisole inhibits the reaction [[Benzo(a)pyrene results in increased lipid oxidation] which results in increased abundance of Malondialdehyde], in Hippocampus (PMID 25242404)
- Lycopene inhibits the reaction [Benzo(a)pyrene results in increased lipid oxidation], in Testis (PMID 31568845)
- Lycopene inhibits the reaction [[Benzo(a)pyrene results in increased lipid oxidation] which results in increased abundance of Malondialdehyde], in Testis (PMID 31568845)
- Lycopene inhibits the reaction [[Benzo(a)pyrene results in increased lipid oxidation] which results in increased abundance of Thiobarbituric Acid Reactive Substances], in Testis (PMID 31568845)
- Benzo(a)pyrene results in decreased locomotion involved in locomotory behavior (PMID 32619457)
- Resveratrol inhibits the reaction [Benzo(a)pyrene results in decreased locomotion involved in locomotory behavior] (PMID 32619457)
- Benzo(a)pyrene results in decreased long-term synaptic potentiation, in CA1 Region, Hippocampal (PMID 32255272)
- Benzo(a)pyrene affects mast cell homeostasis, in Lung (PMID 34999049)
- [IL27 protein co-treated with IFNL3 protein] inhibits the reaction [Benzo(a)pyrene affects mast cell homeostasis], in Lung (PMID 34999049)
- [Benzo(a)pyrene results in increased membrane lipid catabolic process] which results in increased abundance of Malondialdehyde, in Lung (PMID 27206700)
- naringenin inhibits the reaction [[Benzo(a)pyrene results in increased membrane lipid catabolic process] which results in increased abundance of Malondialdehyde], in Lung (PMID 27206700)
- Benzo(a)pyrene results in decreased memory (PMID 32255272, 32619457)
- Resveratrol inhibits the reaction [Benzo(a)pyrene results in decreased memory] (PMID 32619457)
- Benzo(a)pyrene affects mitochondrial DNA replication, in Hippocampus (PMID 32619457)
- Resveratrol affects the reaction [Benzo(a)pyrene affects mitochondrial DNA replication], in Hippocampus (PMID 32619457)
- Benzo(a)pyrene results in increased mitochondrial electron transport, succinate to ubiquinone, in Liver, Mitochondria (PMID 15207643)
- Benzo(a)pyrene results in decreased mitochondrion organization, in Hippocampus, Mitochondria (PMID 32619457)
- Resveratrol inhibits the reaction [Benzo(a)pyrene results in decreased mitochondrion organization], in Hippocampus, Mitochondria (PMID 32619457)
- Benzo(a)pyrene results in increased monooxygenase activity, in Liver (PMID 26466350)
- Sulpiride inhibits the reaction [Benzo(a)pyrene results in increased monooxygenase activity], in Liver (PMID 26466350)
- acetyl-11-ketoboswellic acid inhibits the reaction [[Benzo(a)pyrene affects N-acetylneuraminate metabolic process] which results in increased abundance of N-Acetylneuraminic Acid], in Serum (PMID 35437857)
- Benzo(a)pyrene affects N-acetylneuraminate metabolic process, in Serum (PMID 35437857)
- [Benzo(a)pyrene affects N-acetylneuraminate metabolic process] which results in increased abundance of N-Acetylneuraminic Acid, in Serum (PMID 35437857)
- Benzo(a)pyrene results in increased negative regulation of 1-phosphatidylinositol-3-kinase activity, in Liver, Epithelial Cells, Cell Line (PMID 34283317)
- Benzo(a)pyrene results in increased negative regulation of canonical Wnt signaling pathway, in Liver, Epithelial Cells, Cell Line (PMID 34283317)
- Benzo(a)pyrene results in increased negative regulation of catalase activity, in Lung (PMID 27206700)
- naringenin inhibits the reaction [Benzo(a)pyrene results in increased negative regulation of catalase activity], in Lung (PMID 27206700)
- Benzo(a)pyrene results in decreased negative regulation of cell population proliferation, in PC12 Cells (PMID 28049045)
- [Benzo(a)pyrene co-treated with perfluorooctane sulfonic acid] results in increased negative regulation of estradiol secretion, in Brain, Cell Line, Tumor (PMID 39423996)
- [Benzo(a)pyrene co-treated with perfluorooctane sulfonic acid] results in increased negative regulation of estrone secretion, in Brain, Cell Line, Tumor (PMID 39423996)
- Benzo(a)pyrene results in increased negative regulation of flagellated sperm motility, in Epididymis (PMID 31568845)
- Lycopene inhibits the reaction [Benzo(a)pyrene results in increased negative regulation of flagellated sperm motility], in Epididymis (PMID 31568845)
- Benzo(a)pyrene results in increased negative regulation of glutathione peroxidase activity, in Testis (PMID 31568845)
- Benzo(a)pyrene results in increased negative regulation of glutathione peroxidase activity, in Lung (PMID 27206700)
- Lycopene inhibits the reaction [Benzo(a)pyrene results in increased negative regulation of glutathione peroxidase activity], in Testis (PMID 31568845)
- naringenin inhibits the reaction [Benzo(a)pyrene results in increased negative regulation of glutathione peroxidase activity], in Lung (PMID 27206700)
- Benzo(a)pyrene results in increased negative regulation of mitophagy, in Astrocytes (PMID 39147092)
- [Benzo(a)pyrene co-treated with perfluorooctane sulfonic acid] results in increased negative regulation of progesterone biosynthetic process, in Brain, Cell Line, Tumor (PMID 39423996)
- Benzo(a)pyrene results in increased negative regulation of protein localization to nucleus, in Liver, Epithelial Cells, Cell Line (PMID 34283317)
- [Benzo(a)pyrene results in increased negative regulation of protein localization to nucleus] which affects the localization of CTNNB1 protein, in Liver, Epithelial Cells, Cell Line (PMID 34283317)
- Chir 99021 inhibits the reaction [Benzo(a)pyrene results in increased negative regulation of protein localization to nucleus], in Liver, Epithelial Cells, Cell Line (PMID 34283317)
- Chir 99021 inhibits the reaction [[Benzo(a)pyrene results in increased negative regulation of protein localization to nucleus] which affects the localization of CTNNB1 protein], in Liver, Epithelial Cells, Cell Line (PMID 34283317)
- Benzo(a)pyrene results in increased negative regulation of superoxide dismutase activity, in Testis (PMID 31568845)
- Benzo(a)pyrene results in increased negative regulation of superoxide dismutase activity, in Lung (PMID 27206700)
- Lycopene inhibits the reaction [Benzo(a)pyrene results in increased negative regulation of superoxide dismutase activity], in Testis (PMID 31568845)
- naringenin inhibits the reaction [Benzo(a)pyrene results in increased negative regulation of superoxide dismutase activity], in Lung (PMID 27206700)
- [Benzo(a)pyrene co-treated with perfluorooctane sulfonic acid] results in increased negative regulation of testosterone biosynthetic process, in Brain, Cell Line, Tumor (PMID 39423996)
- Benzo(a)pyrene results in increased negative regulation of testosterone biosynthetic process, in Testis (PMID 31568845)
- Lycopene inhibits the reaction [Benzo(a)pyrene results in increased negative regulation of testosterone biosynthetic process], in Testis (PMID 31568845)
- Benzo(a)pyrene results in increased negative regulation of testosterone secretion, in Serum (PMID 31568845)
- Lycopene inhibits the reaction [Benzo(a)pyrene results in increased negative regulation of testosterone secretion], in Serum (PMID 31568845)
- 2-methyl-2H-pyrazole-3-carboxylic acid (2-methyl-4-o-tolylazophenyl)amide inhibits the reaction [Benzo(a)pyrene affects nitric oxide biosynthetic process], in Liver, Epithelial Cells, Cell Line (PMID 26086121)
- alpha-naphthoflavone inhibits the reaction [Benzo(a)pyrene affects nitric oxide biosynthetic process], in Liver, Epithelial Cells, Cell Line (PMID 26086121)
- Benzo(a)pyrene affects nitric oxide biosynthetic process, in Liver, Epithelial Cells, Cell Line (PMID 26086121)
- pifithrin inhibits the reaction [Benzo(a)pyrene affects nitric oxide biosynthetic process], in Liver, Epithelial Cells, Cell Line (PMID 26086121)
- Benzo(a)pyrene results in increased norepinephrine biosynthetic process, in Hypothalamus (PMID 26466350)
- Sulpiride inhibits the reaction [Benzo(a)pyrene results in increased norepinephrine biosynthetic process], in Hypothalamus (PMID 26466350)
- acetyl-11-ketoboswellic acid inhibits the reaction [Benzo(a)pyrene results in increased oxidoreductase activity, acting on paired donors, with incorporation or reduction of molecular oxygen, reduced flavin or flavoprotein as one donor, and incorporation of one atom of oxygen], in Lung, Microsomes (PMID 35437857)
- Benzo(a)pyrene results in increased oxidoreductase activity, acting on paired donors, with incorporation or reduction of molecular oxygen, reduced flavin or flavoprotein as one donor, and incorporation of one atom of oxygen, in Lung (PMID 34999049)
- Benzo(a)pyrene results in increased oxidoreductase activity, acting on paired donors, with incorporation or reduction of molecular oxygen, reduced flavin or flavoprotein as one donor, and incorporation of one atom of oxygen, in Serum (PMID 34999049)
- Benzo(a)pyrene results in increased oxidoreductase activity, acting on paired donors, with incorporation or reduction of molecular oxygen, reduced flavin or flavoprotein as one donor, and incorporation of one atom of oxygen, in Lung, Microsomes (PMID 35437857)
- [IL27 protein co-treated with IFNL3 protein] inhibits the reaction [Benzo(a)pyrene results in increased oxidoreductase activity, acting on paired donors, with incorporation or reduction of molecular oxygen, reduced flavin or flavoprotein as one donor, and incorporation of one atom of oxygen], in Lung (PMID 34999049)
- [IL27 protein co-treated with IFNL3 protein] inhibits the reaction [Benzo(a)pyrene results in increased oxidoreductase activity, acting on paired donors, with incorporation or reduction of molecular oxygen, reduced flavin or flavoprotein as one donor, and incorporation of one atom of oxygen], in Serum (PMID 34999049)
- Benzo(a)pyrene affects pentose metabolic process, in Lung (PMID 36736873)
- [Benzo(a)pyrene affects pentose metabolic process] which results in increased abundance of Ribose, in Lung (PMID 36736873)
- [Benzo(a)pyrene affects pentose metabolic process] which results in increased abundance of Xylulose, in Lung (PMID 36736873)
- 2-methyl-2H-pyrazole-3-carboxylic acid (2-methyl-4-o-tolylazophenyl)amide inhibits the reaction [Benzo(a)pyrene results in increased positive regulation of apoptotic process], in Hepatocytes (PMID 31368503)
- alpha-naphthoflavone inhibits the reaction [Benzo(a)pyrene results in increased positive regulation of apoptotic process], in Hepatocytes (PMID 31368503)
- [Benzo(a)pyrene co-treated with perfluorooctane sulfonic acid] results in increased positive regulation of apoptotic process, in Brain, Cell Line, Tumor (PMID 39423996)
- Benzo(a)pyrene results in increased positive regulation of apoptotic process, in Hepatocytes (PMID 31368503)
- Benzo(a)pyrene results in increased positive regulation of apoptotic process, in Sertoli Cells, Cells, Cultured (PMID 31568845)
- Lycopene inhibits the reaction [Benzo(a)pyrene results in increased positive regulation of apoptotic process], in Sertoli Cells, Cells, Cultured (PMID 31568845)
- Benzo(a)pyrene results in decreased positive regulation of calcium-dependent ATPase activity, in Hippocampus (PMID 25242404)
- Butylated Hydroxyanisole inhibits the reaction [Benzo(a)pyrene results in decreased positive regulation of calcium-dependent ATPase activity], in Hippocampus (PMID 25242404)
- Benzo(a)pyrene results in decreased positive regulation of cell size, in PC12 Cells (PMID 28049045)
- Benzo(a)pyrene results in increased positive regulation of cysteine-type endopeptidase activity involved in apoptotic process, in Hepatocytes (PMID 31368503)
- Benzo(a)pyrene results in increased positive regulation of cytosolic calcium ion concentration, in Hippocampus, Synaptosomes (PMID 25242404)
- Benzo(a)pyrene results in increased positive regulation of cytosolic calcium ion concentration, in Sertoli Cells, Cells, Cultured (PMID 31568845)
- Butylated Hydroxyanisole inhibits the reaction [Benzo(a)pyrene results in increased positive regulation of cytosolic calcium ion concentration], in Hippocampus, Synaptosomes (PMID 25242404)
- Lycopene inhibits the reaction [Benzo(a)pyrene results in increased positive regulation of cytosolic calcium ion concentration], in Sertoli Cells, Cells, Cultured (PMID 31568845)
- 2-methyl-2H-pyrazole-3-carboxylic acid (2-methyl-4-o-tolylazophenyl)amide inhibits the reaction [Benzo(a)pyrene results in increased positive regulation of exosomal secretion], in Hepatocytes (PMID 31368503)
- alpha-naphthoflavone inhibits the reaction [Benzo(a)pyrene results in increased positive regulation of exosomal secretion], in Hepatocytes (PMID 31368503)
- Benzo(a)pyrene results in increased positive regulation of exosomal secretion, in Hepatocytes (PMID 31368503)
- Benzo(a)pyrene results in increased positive regulation of exosomal secretion, in Plasma (PMID 31368503)
- Benzo(a)pyrene results in decreased positive regulation of glial cell differentiation, in Neural Stem Cells, Cells, Cultured (PMID 28049045)
- [Benzo(a)pyrene co-treated with Dibutyl Phthalate] results in increased positive regulation of inflammatory response, in Kidney Tubules (PMID 36592837)
- Benzo(a)pyrene results in decreased positive regulation of neuron differentiation, in Neural Stem Cells, Cells, Cultured (PMID 28049045)
- Benzo(a)pyrene results in decreased positive regulation of neuron projection development, in PC12 Cells (PMID 28049045)
- Benzo(a)pyrene promotes the reaction [TNF protein results in increased positive regulation of p38MAPK cascade], in Liver, Epithelial Cells, Cell Line (PMID 25233930)
- Benzo(a)pyrene results in decreased positive regulation of P-type sodium:potassium-exchanging transporter activity, in Hippocampus (PMID 25242404)
- Butylated Hydroxyanisole inhibits the reaction [Benzo(a)pyrene results in decreased positive regulation of P-type sodium:potassium-exchanging transporter activity], in Hippocampus (PMID 25242404)
- [Benzo(a)pyrene co-treated with Dibutyl Phthalate] results in increased positive regulation of pyroptosis, in Kidney Tubules, Epithelial Cells (PMID 36592837)
- [Benzo(a)pyrene co-treated with perfluorooctane sulfonic acid] results in increased positive regulation of reactive oxygen species biosynthetic process, in Brain, Cell Line, Tumor (PMID 39423996)
- Benzo(a)pyrene results in increased positive regulation of reactive oxygen species biosynthetic process, in Testis (PMID 31568845)
- Lycopene inhibits the reaction [Benzo(a)pyrene results in increased positive regulation of reactive oxygen species biosynthetic process], in Testis (PMID 31568845)
- Benzo(a)pyrene results in increased positive regulation of release of cytochrome c from mitochondria, in Testis, Germ Cells (PMID 31568845)
- Lycopene inhibits the reaction [Benzo(a)pyrene results in increased positive regulation of release of cytochrome c from mitochondria], in Testis, Germ Cells (PMID 31568845)
- Benzo(a)pyrene results in decreased positive regulation of superoxide dismutase activity, in Hippocampus (PMID 25242404)
- Butylated Hydroxyanisole inhibits the reaction [Benzo(a)pyrene results in decreased positive regulation of superoxide dismutase activity], in Hippocampus (PMID 25242404)
- Benzo(a)pyrene affects prostaglandin metabolic process, in Lung (PMID 36736873)
- [Benzo(a)pyrene affects prostaglandin metabolic process] which results in increased abundance of Dinoprostone, in Lung (PMID 36736873)
- Benzo(a)pyrene results in increased protein lipidation, in Hippocampus (PMID 32619457)
- [Benzo(a)pyrene results in increased protein lipidation] which results in increased lipidation of MAP1LC3B protein, in Hippocampus (PMID 32619457)
- Resveratrol promotes the reaction [Benzo(a)pyrene results in increased protein lipidation], in Hippocampus (PMID 32619457)
- Resveratrol promotes the reaction [[Benzo(a)pyrene results in increased protein lipidation] which results in increased lipidation of MAP1LC3B protein], in Hippocampus (PMID 32619457)
- acetyl-11-ketoboswellic acid inhibits the reaction [Benzo(a)pyrene results in increased protein oxidation], in Lung (PMID 35437857)
- Benzo(a)pyrene results in increased protein oxidation, in Lung (PMID 35437857)
- acetyl-11-ketoboswellic acid inhibits the reaction [[Benzo(a)pyrene affects reactive oxygen species metabolic process] which results in increased abundance of Reactive Oxygen Species], in Lung (PMID 35437857)
- Benzo(a)pyrene affects reactive oxygen species metabolic process, in Hippocampus, Mitochondria (PMID 32619457)
- Benzo(a)pyrene affects reactive oxygen species metabolic process, in Hippocampus, Intracellular Space (PMID 32619457)
- Benzo(a)pyrene affects reactive oxygen species metabolic process, in Lung (PMID 35437857)
- [Benzo(a)pyrene affects reactive oxygen species metabolic process] which results in increased abundance of Reactive Oxygen Species, in Hippocampus, Mitochondria (PMID 32619457)
- [Benzo(a)pyrene affects reactive oxygen species metabolic process] which results in increased abundance of Reactive Oxygen Species, in Hippocampus, Intracellular Space (PMID 32619457)
- [Benzo(a)pyrene affects reactive oxygen species metabolic process] which results in increased abundance of Reactive Oxygen Species, in Lung (PMID 35437857)
- Resveratrol inhibits the reaction [[Benzo(a)pyrene affects reactive oxygen species metabolic process] which results in increased abundance of Reactive Oxygen Species], in Hippocampus, Mitochondria (PMID 32619457)
- Resveratrol inhibits the reaction [[Benzo(a)pyrene affects reactive oxygen species metabolic process] which results in increased abundance of Reactive Oxygen Species], in Hippocampus, Intracellular Space (PMID 32619457)
- Benzo(a)pyrene affects regulation of cholesterol biosynthetic process, in Hepatocytes (PMID 31368503)
- Benzo(a)pyrene affects regulation of hair cycle, in Animal Fur (PMID 39967322)
- Benzo(a)pyrene affects regulation of macrophage activation, in Liver (PMID 35378083)
- 1,3-dihydroxy-4,4,5,5-tetramethyl-2-(4-carboxyphenyl)tetrahydroimidazole inhibits the reaction [Benzo(a)pyrene affects regulation of mitochondrial membrane potential], in Liver, Epithelial Cells, Cell Line (PMID 26086121)
- 2-methyl-2H-pyrazole-3-carboxylic acid (2-methyl-4-o-tolylazophenyl)amide inhibits the reaction [Benzo(a)pyrene affects regulation of mitochondrial membrane potential], in Liver, Epithelial Cells, Cell Line (PMID 26086121)
- alpha-naphthoflavone inhibits the reaction [Benzo(a)pyrene affects regulation of mitochondrial membrane potential], in Liver, Epithelial Cells, Cell Line (PMID 26086121)
- Benzo(a)pyrene affects regulation of mitochondrial membrane potential, in Liver, Epithelial Cells, Cell Line (PMID 26086121)
- Benzo(a)pyrene affects regulation of mitochondrial membrane potential, in Hippocampus, Mitochondria (PMID 32619457)
- pifithrin inhibits the reaction [Benzo(a)pyrene affects regulation of mitochondrial membrane potential], in Liver, Epithelial Cells, Cell Line (PMID 26086121)
- Resveratrol inhibits the reaction [Benzo(a)pyrene affects regulation of mitochondrial membrane potential], in Hippocampus, Mitochondria (PMID 32619457)
- Benzo(a)pyrene affects regulation of NLRP3 inflammasome complex assembly, in Lung (PMID 34999049)
- [Benzo(a)pyrene affects regulation of NLRP3 inflammasome complex assembly] which results in increased expression of CASP1 protein, in Lung (PMID 34999049)
- [Benzo(a)pyrene affects regulation of NLRP3 inflammasome complex assembly] which results in increased expression of NLRP3 protein, in Lung (PMID 34999049)
- [Benzo(a)pyrene affects regulation of NLRP3 inflammasome complex assembly] which results in increased expression of PYCARD protein, in Lung (PMID 34999049)
- IFNL3 protein inhibits the reaction [[Benzo(a)pyrene affects regulation of NLRP3 inflammasome complex assembly] which results in increased expression of CASP1 protein], in Lung (PMID 34999049)
- IFNL3 protein inhibits the reaction [[Benzo(a)pyrene affects regulation of NLRP3 inflammasome complex assembly] which results in increased expression of NLRP3 protein], in Lung (PMID 34999049)
- IFNL3 protein inhibits the reaction [[Benzo(a)pyrene affects regulation of NLRP3 inflammasome complex assembly] which results in increased expression of PYCARD protein], in Lung (PMID 34999049)
- [IL27 protein co-treated with IFNL3 protein] inhibits the reaction [[Benzo(a)pyrene affects regulation of NLRP3 inflammasome complex assembly] which results in increased expression of CASP1 protein], in Lung (PMID 34999049)
- [IL27 protein co-treated with IFNL3 protein] inhibits the reaction [[Benzo(a)pyrene affects regulation of NLRP3 inflammasome complex assembly] which results in increased expression of NLRP3 protein], in Lung (PMID 34999049)
- [IL27 protein co-treated with IFNL3 protein] inhibits the reaction [[Benzo(a)pyrene affects regulation of NLRP3 inflammasome complex assembly] which results in increased expression of PYCARD protein], in Lung (PMID 34999049)
- IL27 protein inhibits the reaction [[Benzo(a)pyrene affects regulation of NLRP3 inflammasome complex assembly] which results in increased expression of NLRP3 protein], in Lung (PMID 34999049)
- IL27 protein inhibits the reaction [[Benzo(a)pyrene affects regulation of NLRP3 inflammasome complex assembly] which results in increased expression of PYCARD protein], in Lung (PMID 34999049)
- Benzo(a)pyrene results in increased respiratory electron transport chain, in Liver, Mitochondria (PMID 15207643)
- Benzo(a)pyrene affects righting reflex (PMID 39967322)
- Benzo(a)pyrene affects spermatogenesis, in Testis (PMID 38278498)
- Benzo(a)pyrene results in decreased spermatogenesis, in Epididymis (PMID 31568845)
- Lycopene inhibits the reaction [Benzo(a)pyrene results in decreased spermatogenesis], in Epididymis (PMID 31568845)
- Benzo(a)pyrene affects steroid metabolic process, in Lung (PMID 36736873)
- [Benzo(a)pyrene affects steroid metabolic process] which results in increased abundance of adrenosterone, in Lung (PMID 36736873)
- [Benzo(a)pyrene affects steroid metabolic process] which results in increased abundance of androstane-3,17-dione, in Lung (PMID 36736873)
- acetyl-11-ketoboswellic acid inhibits the reaction [Benzo(a)pyrene results in decreased superoxide dismutase activity], in Lung (PMID 35437857)
- Benzo(a)pyrene results in decreased superoxide dismutase activity, in Lung (PMID 35437857)
- Benzo(a)pyrene results in decreased superoxide dismutase activity, in Hippocampus (PMID 16858674)
- Benzo(a)pyrene results in decreased superoxide dismutase activity, in Corpus Striatum (PMID 16858674)
- Benzo(a)pyrene results in increased superoxide dismutase activity, in Testis (PMID 38278498)
- Benzo(a)pyrene affects taurine metabolic process, in Lung (PMID 36736873)
- [Benzo(a)pyrene affects taurine metabolic process] which results in increased abundance of Taurine, in Lung (PMID 36736873)
- Benzo(a)pyrene affects testosterone biosynthetic process, in Serum (PMID 38278498)
- [Benzo(a)pyrene affects testosterone biosynthetic process] which results in decreased abundance of Testosterone, in Serum (PMID 38278498)
- Benzo(a)pyrene affects thymine metabolic process, in Lung (PMID 36736873)
- [Benzo(a)pyrene affects thymine metabolic process] which results in increased abundance of Thymine, in Lung (PMID 36736873)
- Benzo(a)pyrene affects tooth eruption, in Incisor (PMID 39967322)
- Benzo(a)pyrene affects uracil metabolic process, in Lung (PMID 36736873)
- [Benzo(a)pyrene affects uracil metabolic process] which results in increased abundance of Uracil, in Lung (PMID 36736873)
- Benzo(a)pyrene affects vesicle-mediated cholesterol transport, in Hepatocytes (PMID 31368503)
- Benzo(a)pyrene affects xanthine metabolic process, in Lung (PMID 36736873)
- [Benzo(a)pyrene affects xanthine metabolic process] which results in increased abundance of Uric Acid, in Lung (PMID 36736873)
- Benzo(a)pyrene results in increased xanthine oxidase activity, in Lung (PMID 27206700)
- naringenin inhibits the reaction [Benzo(a)pyrene results in increased xanthine oxidase activity], in Lung (PMID 27206700)
